# espin
KEGG ortholog K24047
Symbol: ESPN

[Diseases]
  Deafness, autosomal dominant (H00604)
  Deafness, autosomal recessive (H00605)
  Usher syndrome (H00779)

[Functional classification]
  KEGG Orthology (KO) > Brite Hierarchies > Protein families: signaling and cellular processes > Cilium and associated proteins
  KEGG Orthology (KO) > Brite Hierarchies > Protein families: signaling and cellular processes > Domain-containing proteins not elsewhere classified
  Cilium and associated proteins > Other cilia and associated proteins > Stereociliary proteins
  Domain-containing proteins not elsewhere classified > EVH1 / WASP  homology  (WH) domain-containing proteins > WH2 domain-containing proteins

[Genes in model organisms]
  Homo sapiens (human): ESPNL, ESPN
  Mus musculus (house mouse): Espnl, Espn
  Rattus norvegicus (rat): Espnl, Espn
  Danio rerio (zebrafish): espnla, LOC137496308, espnlb, espn

[References]
  Donaudy F et al. Espin gene (ESPN) mutations associated with autosomal dominant hearing loss cause defects in microvillar elongation or organisation. J Med Genet 43:157-61 (2006) doi:10.1136/jmg.2005.032086
